Candidate Homo sapiens genes, from OCR of the figure and alias matching: FBXO32, CTSL, TRIM63, BNIP3

Caption: Construction of the potential miRNA-target negative correlation regulatory network involved in the FoxO signaling pathway following G. parasuis infection
Paper: Transcriptome Analysis of miRNA and mRNA in Porcine Skeletal Muscle following Glaesserella parasuis Challenge. Huanhuan Zhou, et al. Genes (Basel). 2024 Mar;15(3). PMC10970282, F8
Pathway figure: Construction of the potential miRNA-target negative correlation regulatory network involved in the FoxO signaling pathway following G
